One subsystem of OptFlux repository model iLB1027, a genome-scale metabolic model of an organism that the file does not name: 145 reactions and 13 genes.
The model file names no subsystems; reactions are grouped by the subsystem or pathway that their identifiers have in BiGG, VMH, KEGG or MetaCyc, so a group may be only a fragment of its pathway.

- (9Z)-hexadecenoyl-CoA + FAD, oxidized → (2E,9Z)-hexadecadienoyl-CoA + FADH2, reduced in the mitochondrion. Acyl-CoA dehydrogenase (16:1(9Z)), encoded by G_309784 or G_311550.
- (2E,9Z)-hexadecadienoyl-CoA + H2O → 3-hydroxy-(9Z)-hexadecenoyl-CoA in the mitochondrion. Enoyl-CoA hydratase (16:2(2E,9Z)), encoded by G_307969 or G_309435.
- NAD+ + 3-hydroxy-(9Z)-hexadecenoyl-CoA → 3-oxo-(9Z)-hexadecenoyl-CoA + NADH + H+ in the mitochondrion. 3-hydroxacyl-CoA dehydrogenase (16:1 3-hydroxy-(9Z)), encoded by (G_307969 or G_300949) or G_307814.
- 3-oxo-(9Z)-hexadecenoyl-CoA + CoA → (7Z)-tetradecenoyl-CoA + Acetyl-CoA in the mitochondrion. Beta-ketoacyl CoA thiolase (16:1 3-oxo-(9Z)), encoded by G_302239 or G_306012.
- (7Z)-tetradecenoyl-CoA + FAD, oxidized → (2E,7Z)-tetradecadienoyl-CoA + FADH2, reduced in the mitochondrion. Acyl-CoA dehydrogenase (14:1(7Z)), encoded by G_309784 or G_311550.
- (2E,7Z)-tetradecadienoyl-CoA + H2O → 3-hydroxy-(7Z)-tetradecenoyl-CoA in the mitochondrion. Enoyl-CoA hydratase (14:2(2E,7Z)), encoded by G_307969 or G_309435.
- NAD+ + 3-hydroxy-(7Z)-tetradecenoyl-CoA → 3-oxo-(7Z)-tetradecenoyl-CoA + NADH + H+ in the mitochondrion. 3-hydroxacyl-CoA dehydrogenase (14:1 3-hydroxy-(7Z)), encoded by (G_307969 or G_300949) or G_307814.
- 3-oxo-(7Z)-tetradecenoyl-CoA + CoA → (5Z)-dodecenoyl-CoA + Acetyl-CoA in the mitochondrion. Beta-ketoacyl CoA thiolase (14:1 3-oxo-(7Z)), encoded by G_302239 or G_306012.
- (5Z)-dodecenoyl-CoA + FAD, oxidized → (2E,5Z)-dodecadienoyl-CoA + FADH2, reduced in the mitochondrion. Acyl-CoA dehydrogenase (12:1(5Z)), encoded by G_309784 or G_311550.
- H2O + (2E,5Z)-dodecadienoyl-CoA → 3-hydroxy-(5Z)-dodecenoyl-CoA in the mitochondrion. Enoyl-CoA hydratase (12:2(2E,5Z)), encoded by G_307969 or G_309435.
- NAD+ + 3-hydroxy-(5Z)-dodecenoyl-CoA → 3-oxo-(5Z)-dodecenoyl-CoA + NADH + H+ in the mitochondrion. 3-hydroxacyl-CoA dehydrogenase (12:1 3-hydroxy-(5Z)), encoded by (G_307969 or G_300949) or G_307814.
- 3-oxo-(5Z)-dodecenoyl-CoA + CoA → (3Z)-decenoyl-CoA + Acetyl-CoA in the mitochondrion. Beta-ketoacyl CoA thiolase (12:1 3-oxo-(5Z)), encoded by G_302239 or G_306012.
- (3Z)-decenoyl-CoA → (2E)-decenoyl-CoA in the mitochondrion. Delta-3(Z)-Delta-2(E)-enoyl-CoA isomerase (10:1(3Z)), encoded by G_301332.
- (6Z,9Z,12Z,15Z)-hexadecatetrenoyl-CoA + FAD, oxidized → FADH2, reduced + (2E,6Z,9Z,12Z,15Z)-hexadecapentaenoyl-CoA in the mitochondrion. Acyl-CoA dehydrogenase (16:4(6Z,9Z,12Z,15Z)), encoded by G_309784 or G_311550.
- H2O + (2E,6Z,9Z,12Z,15Z)-hexadecapentaenoyl-CoA → 3-hydroxy-(6Z,9Z,12Z,15Z)-hexadecatetraenoyl-CoA in the mitochondrion. Enoyl-CoA hydratase (16:5(2E,6Z,9Z,12Z,15Z)), encoded by G_307969 or G_309435.
- 3-hydroxy-(6Z,9Z,12Z,15Z)-hexadecatetraenoyl-CoA + NAD+ → 3-oxo-(6Z,9Z,12Z,15Z)-hexadecatetraenoyl-CoA + NADH + H+ in the mitochondrion. 3-hydroxacyl-CoA dehydrogenase (16:4 3-hydroxy-(6Z,9Z,12Z,15Z)), encoded by (G_307969 or G_300949) or G_307814.
- 3-oxo-(6Z,9Z,12Z,15Z)-hexadecatetraenoyl-CoA + CoA → (4Z,7Z,10Z,13Z)-tetradecatetraenoyl-CoA + Acetyl-CoA in the mitochondrion. Beta-ketoacyl CoA thiolase (16:4 3-oxo-(6Z,9Z,12Z,15Z)), encoded by G_302239 or G_306012.
- (4Z,7Z,10Z,13Z)-tetradecatetraenoyl-CoA + FAD, oxidized → (2E,4Z,7Z,10Z,13Z)-tetradecapentaenoyl-CoA + FADH2, reduced in the mitochondrion. Acyl-CoA dehydrogenase (14:4(4Z,7Z,10Z,13Z)), encoded by G_309784 or G_311550.
- (2E,4Z,7Z,10Z,13Z)-tetradecapentaenoyl-CoA + NADPH + H+ → (3E,7Z,10Z,13Z)-tetradecatetraenoyl-CoA + NADP+ in the mitochondrion. 2,4-dienoyl-CoA reductase (NADPH) (14:5(2E,4Z,7Z,10Z,13Z)), encoded by G_303453.
- (3E,7Z,10Z,13Z)-tetradecatetraenoyl-CoA → (2E,7Z,10Z,13Z)-tetradecatetraenoyl-CoA in the mitochondrion. Delta-3(Z)-Delta-2(E)-enoyl-CoA isomerase (14:4(3E,7Z,10Z,13Z)), encoded by G_302589 or G_301332.
- (2E,7Z,10Z,13Z)-tetradecatetraenoyl-CoA + H2O → 3-hydroxy-(7Z,10Z,13Z)-tetradecatrienoyl-CoA in the mitochondrion. Enoyl-CoA hydratase (14:4(2E,7Z,10Z,13Z)), encoded by G_307969 or G_309435.
- 3-hydroxy-(7Z,10Z,13Z)-tetradecatrienoyl-CoA + NAD+ → 3-oxo-(7Z,10Z,13Z)-tetradecatrienoyl-CoA + NADH + H+ in the mitochondrion. 3-hydroxacyl-CoA dehydrogenase (14:3 3-hydroxy-(7Z,10Z,13Z)), encoded by (G_307969 or G_300949) or G_307814.
- 3-oxo-(7Z,10Z,13Z)-tetradecatrienoyl-CoA + CoA → Acetyl-CoA + (5Z,8Z,11Z)-dodecatrienoyl-CoA in the mitochondrion. Beta-ketoacyl CoA thiolase (14:3 3-oxo-(7Z,10Z,13Z)), encoded by G_302239 or G_306012.
- FAD, oxidized + (5Z,8Z,11Z)-dodecatrienoyl-CoA → (2E,5Z,8Z,11Z)-dodecatetraenoyl-CoA + FADH2, reduced in the mitochondrion. Acyl-CoA dehydrogenase (12:3(5Z,8Z,11Z)), encoded by G_309784 or G_311550.
- (2E,5Z,8Z,11Z)-dodecatetraenoyl-CoA + H2O → 3-hydroxy-(5Z,8Z,11Z)-dodecatrienoyl-CoA in the mitochondrion. Enoyl-CoA hydratase (12:4(2E,5Z,8Z,11Z)), encoded by G_307969 or G_309435.
- 3-hydroxy-(5Z,8Z,11Z)-dodecatrienoyl-CoA + NAD+ → 3-oxo-(5Z,8Z,11Z)-dodecatrienoyl-CoA + NADH + H+ in the mitochondrion. 3-hydroxacyl-CoA dehydrogenase (12:3 3-hydroxy-(5Z,8Z,11Z)), encoded by (G_307969 or G_300949) or G_307814.
- 3-oxo-(5Z,8Z,11Z)-dodecatrienoyl-CoA + CoA → (3Z,6Z,9Z)-decatrienoyl-CoA + Acetyl-CoA in the mitochondrion. Beta-ketoacyl CoA thiolase (12:3 3-oxo-(5Z,8Z,11Z)), encoded by G_302239 or G_306012.
- (3Z,6Z,9Z)-decatrienoyl-CoA → (2E,6Z,9Z)-decatrienoyl-CoA in the mitochondrion. Delta-3(Z)-Delta-2(E)-enoyl-CoA isomerase (10:3(3Z,6Z,9Z)), encoded by G_301332.
- (2E,6Z,9Z)-decatrienoyl-CoA + H2O → 3-hydroxy-(6Z,9Z)-decadienoyl-CoA in the mitochondrion. Enoyl-CoA hydratase (10:3(2E,6Z,9Z)), encoded by G_307969 or G_309435.
- 3-hydroxy-(6Z,9Z)-decadienoyl-CoA + NAD+ → NADH + 3-oxo-(6Z,9Z)-decadienoyl-CoA + H+ in the mitochondrion. 3-hydroxacyl-CoA dehydrogenase (10:2 3-hydroxy-(6Z,9Z)), encoded by (G_307969 or G_300949) or G_307814.
- CoA + 3-oxo-(6Z,9Z)-decadienoyl-CoA → (4Z,7Z)-octadienoyl-CoA + Acetyl-CoA in the mitochondrion. Beta-ketoacyl CoA thiolase (10:2 3-oxo-(6Z,9Z)), encoded by G_302239 or G_306012.
- (4Z,7Z)-octadienoyl-CoA + FAD, oxidized → (2E,4Z,7Z)-octatrienoyl-CoA + FADH2, reduced in the mitochondrion. Acyl-CoA dehydrogenase (8:2(4Z,7Z)), encoded by G_309784 or G_311550.
- (2E,4Z,7Z)-octatrienoyl-CoA + NADPH + H+ → NADP+ + (3E,7Z)-octadienoyl-CoA in the mitochondrion. 2,4-dienoyl-CoA reductase (NADPH) (8:3(2E,4Z,7Z)), encoded by G_303453.
- (3E,7Z)-octadienoyl-CoA → (2E,7Z)-octadienoyl-CoA in the mitochondrion. Delta-3(Z)-Delta-2(E)-enoyl-CoA isomerase (8:2(3E,7Z)), encoded by G_302589 or G_301332.
- H2O + (2E,7Z)-octadienoyl-CoA → 3-hydroxy-(7Z)-octenoyl-CoA in the mitochondrion. Enoyl-CoA hydratase (8:2(2E,7Z)), encoded by G_307969 or G_309435.
- 3-hydroxy-(7Z)-octenoyl-CoA + NAD+ → NADH + 3-oxo-(7Z)-octenoyl-CoA + H+ in the mitochondrion. 3-hydroxacyl-CoA dehydrogenase (8:1 3-hydroxy-(7Z)), encoded by (G_307969 or G_300949) or G_307814.
- 3-oxo-(7Z)-octenoyl-CoA + CoA → (5Z)-hexenoyl-CoA + Acetyl-CoA in the mitochondrion. Beta-ketoacyl CoA thiolase (8:1 3-oxo-(7Z)), encoded by G_302239 or G_306012.
- (5Z)-hexenoyl-CoA + FAD, oxidized → (2E,5Z)-hexadienoyl-CoA + FADH2, reduced in the mitochondrion. Acyl-CoA dehydrogenase (6:1(5Z)), encoded by G_309784 or G_311550.
- H2O + (2E,5Z)-hexadienoyl-CoA → 3-hydroxy-(5Z)-hexenoyl-CoA in the mitochondrion. Enoyl-CoA hydratase (6:2(2E,5Z)), encoded by G_307969 or G_309435.
- 3-hydroxy-(5Z)-hexenoyl-CoA + NAD+ → NADH + 3-oxo-(5Z)-hexenoyl-CoA + H+ in the mitochondrion. 3-hydroxacyl-CoA dehydrogenase (6:1 3-hydroxy-(5Z)), encoded by (G_307969 or G_300949) or G_307814.
- CoA + 3-oxo-(5Z)-hexenoyl-CoA → 3-Butenoyl-CoA + Acetyl-CoA in the mitochondrion. Beta-ketoacyl CoA thiolase (6:1 3-oxo-(5Z)), encoded by G_302239 or G_306012.
- Octadecanoyl-CoA + FAD, oxidized → (2E)-octadecenoyl-CoA + FADH2, reduced in the mitochondrion. Acyl-CoA dehydrogenase (18:0), encoded by G_309784 or G_311550.
- (2E)-octadecenoyl-CoA + H2O → 3-hydroxyoctadecanoyl-CoA in the mitochondrion. Enoyl-CoA hydratase (18:1)(2E), encoded by G_307969 or G_309435.
- 3-hydroxyoctadecanoyl-CoA + NAD+ → 3-oxo-octadecanoyl-CoA + NADH + H+ in the mitochondrion. 3-hydroxacyl-CoA dehydrogenase (18:0), encoded by (G_307969 or G_300949) or G_307814.
- (9Z,12Z)-octadecadienoyl-CoA + FAD, oxidized → (2E,9Z,12Z)-octadecatrienoyl-CoA + FADH2, reduced in the mitochondrion. Acyl-CoA dehydrogenase (18:2(9Z,12Z)), encoded by G_309784 or G_311550.
- (2E,9Z,12Z)-octadecatrienoyl-CoA + H2O → 3-hydroxy-(9Z,12Z)-octadecadienoyl-CoA in the mitochondrion. Enoyl-CoA hydratase (18:3(2E,9Z,12Z)), encoded by G_307969 or G_309435.
- 3-hydroxy-(9Z,12Z)-octadecadienoyl-CoA + NAD+ → NADH + 3-oxo-(9Z,12Z)-octadecadienoyl-CoA + H+ in the mitochondrion. 3-hydroxacyl-CoA dehydrogenase (18:2 3-hydroxy-(9Z,12Z)), encoded by (G_307969 or G_300949) or G_307814.
- CoA + 3-oxo-(9Z,12Z)-octadecadienoyl-CoA → Acetyl-CoA + (7Z,10Z)-hexadecadienoyl-CoA in the mitochondrion. Beta-ketoacyl CoA thiolase (18:2 3-oxo-(9Z,12Z)), encoded by G_302239 or G_306012.
- FAD, oxidized + (7Z,10Z)-hexadecadienoyl-CoA → (2E,7Z,10Z)-hexadecatrienoyl-CoA + FADH2, reduced in the mitochondrion. Acyl-CoA dehydrogenase (16:2(7Z,10Z)), encoded by G_309784 or G_311550.
- (2E,7Z,10Z)-hexadecatrienoyl-CoA + H2O → 3-hydroxy-(7Z,10Z)-hexadecadienoyl-CoA in the mitochondrion. Enoyl-CoA hydratase (16:3(2E,7Z,10Z)), encoded by G_307969 or G_309435.
- 3-hydroxy-(7Z,10Z)-hexadecadienoyl-CoA + NAD+ → 3-oxo-(7Z,10Z)-hexadecadienoyl-CoA + NADH + H+ in the mitochondrion. 3-hydroxacyl-CoA dehydrogenase (16:2 3-hydroxy-(7Z,10Z)), encoded by (G_307969 or G_300949) or G_307814.
- 3-oxo-(7Z,10Z)-hexadecadienoyl-CoA + CoA → (5Z,8Z)-tetradecadienoyl-CoA + Acetyl-CoA in the mitochondrion. Beta-ketoacyl CoA thiolase (16:2 3-oxo-(7Z,10Z)), encoded by G_302239 or G_306012.
- (5Z,8Z)-tetradecadienoyl-CoA + FAD, oxidized → (2E,5Z,8Z)-tetradecatrienoyl-CoA + FADH2, reduced in the mitochondrion. Acyl-CoA dehydrogenase (14:2(5Z,8Z)), encoded by G_309784 or G_311550.
- H2O + (2E,5Z,8Z)-tetradecatrienoyl-CoA → 3-hydroxy-(5Z,8Z)-tetradecadienoyl-CoA in the mitochondrion. Enoyl-CoA hydratase (14:3(2E,5Z,8Z)), encoded by G_307969 or G_309435.
- 3-hydroxy-(5Z,8Z)-tetradecadienoyl-CoA + NAD+ → 3-oxo-(5Z,8Z)-tetradecadienoyl-CoA + NADH + H+ in the mitochondrion. 3-hydroxacyl-CoA dehydrogenase (14:2 3-hydroxy-(5Z,8Z)), encoded by (G_307969 or G_300949) or G_307814.
- 3-oxo-(5Z,8Z)-tetradecadienoyl-CoA + CoA → (3Z,6Z)-dodecadienoyl-CoA + Acetyl-CoA in the mitochondrion. Beta-ketoacyl CoA thiolase (14:2 3-oxo-(5Z,8Z)), encoded by G_302239 or G_306012.
- (3Z,6Z)-dodecadienoyl-CoA → (2E,6Z)-dodecadienoyl-CoA in the mitochondrion. Delta-3(Z)-Delta-2(E)-enoyl-CoA isomerase (12:2(3Z,6Z)), encoded by G_301332.
- (2E,6Z)-dodecadienoyl-CoA + H2O → 3-hydroxy-(6Z)-dodecenoyl-CoA in the mitochondrion. Enoyl-CoA hydratase (12:2(2E,6Z)), encoded by G_307969 or G_309435.
- NAD+ + 3-hydroxy-(6Z)-dodecenoyl-CoA → 3-oxo-(6Z)-dodecenoyl-CoA + NADH + H+ in the mitochondrion. 3-hydroxacyl-CoA dehydrogenase (12:1 3-hydroxy-(6Z)), encoded by (G_307969 or G_300949) or G_307814.
- 3-oxo-(6Z)-dodecenoyl-CoA + CoA → (4Z)-decenoyl-CoA + Acetyl-CoA in the mitochondrion. Beta-ketoacyl CoA thiolase (12:1 3-oxo-(6Z)), encoded by G_302239 or G_306012.
- (4Z)-decenoyl-CoA + FAD, oxidized → (2E,4Z)-decadienoyl-CoA + FADH2, reduced in the mitochondrion. Acyl-CoA dehydrogenase (10:1(4Z)), encoded by G_309784 or G_311550.
- NADPH + (2E,4Z)-decadienoyl-CoA + H+ → NADP+ + (3E)-decenoyl-CoA in the mitochondrion. 2,4-dienoyl-CoA reductase (NADPH) (10:2(2E,4Z)), encoded by G_303453.
- (3E)-decenoyl-CoA → (2E)-decenoyl-CoA in the mitochondrion. Delta-3(Z)-Delta-2(E)-enoyl-CoA isomerase (10:1(3E)), encoded by G_302589 or G_301332.
- (9Z)-octadecenoyl-CoA + FAD, oxidized → FADH2, reduced + (2E,9Z)-octadecadienoyl-CoA in the mitochondrion. Acyl-CoA dehydrogenase (18:1(9Z)), encoded by G_309784 or G_311550.
- H2O + (2E,9Z)-octadecadienoyl-CoA → 3-hydroxy-(9Z)-octadecenoyl-CoA in the mitochondrion. Enoyl-CoA hydratase (18:2(2E,9Z)), encoded by G_307969 or G_309435.
- 3-hydroxy-(9Z)-octadecenoyl-CoA + NAD+ → NADH + 3-oxo-(9Z)-octadecenoyl-CoA + H+ in the mitochondrion. 3-hydroxacyl-CoA dehydrogenase (18:1 3-hydroxy-(9Z)), encoded by (G_307969 or G_300949) or G_307814.
- CoA + 3-oxo-(9Z)-octadecenoyl-CoA → (7Z)-hexadecenoyl-CoA + Acetyl-CoA in the mitochondrion. Beta-ketoacyl CoA thiolase (18:1 3-oxo-(9Z)), encoded by G_302239 or G_306012.
- (7Z)-hexadecenoyl-CoA + FAD, oxidized → (2E,7Z)-hexadecadienoyl-CoA + FADH2, reduced in the mitochondrion. Acyl-CoA dehydrogenase (16:1(7Z)), encoded by G_309784 or G_311550.
- (2E,7Z)-hexadecadienoyl-CoA + H2O → 3-hydroxy-(7Z)-hexadecenoyl-CoA in the mitochondrion. Enoyl-CoA hydratase (16:2(2E,7Z)), encoded by G_307969 or G_309435.
- 3-hydroxy-(7Z)-hexadecenoyl-CoA + NAD+ → 3-oxo-(7Z)-hexadecenoyl-CoA + NADH + H+ in the mitochondrion. 3-hydroxacyl-CoA dehydrogenase (16:1 3-hydroxy-(7Z)), encoded by (G_307969 or G_300949) or G_307814.
- 3-oxo-(7Z)-hexadecenoyl-CoA + CoA → Acetyl-CoA + (5Z)-tetradecenoyl-CoA in the mitochondrion. Beta-ketoacyl CoA thiolase (16:1 3-oxo-(7Z)), encoded by G_302239 or G_306012.
- FAD, oxidized + (5Z)-tetradecenoyl-CoA → (2E,5Z)-tetradecadienoyl-CoA + FADH2, reduced in the mitochondrion. Acyl-CoA dehydrogenase (14:1(5Z)), encoded by G_309784 or G_311550.
- (2E,5Z)-tetradecadienoyl-CoA + H2O → 3-hydroxy-(5Z)-tetradecenoyl-CoA in the mitochondrion. Enoyl-CoA hydratase (14:2(2E,5Z)), encoded by G_307969 or G_309435.
- 3-hydroxy-(5Z)-tetradecenoyl-CoA + NAD+ → 3-oxo-(5Z)-tetradecenoyl-CoA + NADH + H+ in the mitochondrion. 3-hydroxacyl-CoA dehydrogenase (14:1 3-hydroxy-(5Z)), encoded by (G_307969 or G_300949) or G_307814.
- 3-oxo-(5Z)-tetradecenoyl-CoA + CoA → (3Z)-dodecenoyl-CoA + Acetyl-CoA in the mitochondrion. Beta-ketoacyl CoA thiolase (14:1 3-oxo-(5Z)), encoded by G_302239 or G_306012.
- CoA + ATP + Docosanoate (C22:0) → AMP + Diphosphate + Docosanoyl-CoA in the peroxisome. Long chain acyl-CoA synthetase (22:0), encoded by G_302888.
- CoA + ATP + (5Z,8Z,11Z,14Z,17Z)-eicosapentaenoic acid → (5Z,8Z,11Z,14Z,17Z)-eicosapentaenoyl-CoA + AMP + Diphosphate in the peroxisome. Long chain acyl-CoA synthetase (20:5(5Z,8Z,11Z,14Z,17Z)), encoded by G_302888.
- (6Z,9Z,12Z)-hexadecatrienoyl-CoA + FAD, oxidized → (2E,6Z,9Z,12Z)-hexadecatetraenoyl-CoA + FADH2, reduced in the mitochondrion. Acyl-CoA dehydrogenase (16:3(6Z,9Z,12Z)), encoded by G_309784 or G_311550.
- H2O + (2E,6Z,9Z,12Z)-hexadecatetraenoyl-CoA → 3-hydroxy-(6Z,9Z,12Z)-hexadecatrienoyl-CoA in the mitochondrion. Enoyl-CoA hydratase (16:4(2E,6Z,9Z,12Z)), encoded by G_307969 or G_309435.
- 3-hydroxy-(6Z,9Z,12Z)-hexadecatrienoyl-CoA + NAD+ → 3-oxo-(6Z,9Z,12Z)-hexadecatrienoyl-CoA + NADH + H+ in the mitochondrion. 3-hydroxacyl-CoA dehydrogenase (16:3 3-hydroxy-(6Z,9Z,12Z)), encoded by (G_307969 or G_300949) or G_307814.
- 3-oxo-(6Z,9Z,12Z)-hexadecatrienoyl-CoA + CoA → (4Z,7Z,10Z)-tetradecatrienoyl-CoA + Acetyl-CoA in the mitochondrion. Beta-ketoacyl CoA thiolase (16:3 3-oxo-(6Z,9Z,12Z)), encoded by G_302239 or G_306012.
- (4Z,7Z,10Z)-tetradecatrienoyl-CoA + FAD, oxidized → (2E,4Z,7Z,10Z)-tetradecatetraenoyl-CoA + FADH2, reduced in the mitochondrion. Acyl-CoA dehydrogenase (14:3(4Z,7Z,10Z)), encoded by G_309784 or G_311550.
- NADPH + (2E,4Z,7Z,10Z)-tetradecatetraenoyl-CoA + H+ → (3E,7Z,10Z)-tetradecatrienoyl-CoA + NADP+ in the mitochondrion. 2,4-dienoyl-CoA reductase (NADPH) (14:4(2E,4Z,7Z,10Z)), encoded by G_303453.
- (3E,7Z,10Z)-tetradecatrienoyl-CoA → (2E,7Z,10Z)-tetradecatrienoyl-CoA in the mitochondrion. Delta-3(Z)-Delta-2(E)-enoyl-CoA isomerase (14:3(3E,7Z,10Z)), encoded by G_302589 or G_301332.
- (2E,7Z,10Z)-tetradecatrienoyl-CoA + H2O → 3-hydroxy-(7Z,10Z)-tetradecadienoyl-CoA in the mitochondrion. Enoyl-CoA hydratase (14:3(2E,7Z,10Z)), encoded by G_307969 or G_309435.
- NAD+ + 3-hydroxy-(7Z,10Z)-tetradecadienoyl-CoA → NADH + 3-oxo-(7Z,10Z)-tetradecadienoyl-CoA + H+ in the mitochondrion. 3-hydroxacyl-CoA dehydrogenase (14:2 3-hydroxy-(7Z,10Z)), encoded by (G_307969 or G_300949) or G_307814.
- CoA + 3-oxo-(7Z,10Z)-tetradecadienoyl-CoA → Acetyl-CoA + (5Z,8Z)-dodecadienoyl-CoA in the mitochondrion. Beta-ketoacyl CoA thiolase (14:2 3-oxo-(7Z,10Z)), encoded by G_302239 or G_306012.
- FAD, oxidized + (5Z,8Z)-dodecadienoyl-CoA → (2E,5Z,8Z)-dodecatrienoyl-CoA + FADH2, reduced in the mitochondrion. Acyl-CoA dehydrogenase (12:2(5Z,8Z)), encoded by G_309784 or G_311550.
- (2E,5Z,8Z)-dodecatrienoyl-CoA + H2O → 3-hydroxy-(5Z,8Z)-dodecadienoyl-CoA in the mitochondrion. Enoyl-CoA hydratase (12:3(2E,5Z,8Z)), encoded by G_307969 or G_309435.
- 3-hydroxy-(5Z,8Z)-dodecadienoyl-CoA + NAD+ → 3-oxo-(5Z,8Z)-dodecadienoyl-CoA + NADH + H+ in the mitochondrion. 3-hydroxacyl-CoA dehydrogenase (12:2 3-hydroxy-(5Z,8Z)), encoded by (G_307969 or G_300949) or G_307814.
- 3-oxo-(5Z,8Z)-dodecadienoyl-CoA + CoA → Acetyl-CoA + (3Z,6Z)-decadienoyl-CoA in the mitochondrion. Beta-ketoacyl CoA thiolase (12:2 3-oxo-(5Z,8Z)), encoded by G_302239 or G_306012.
- (3Z,6Z)-decadienoyl-CoA → (2E,6Z)-decadienoyl-CoA in the mitochondrion. Delta-3(Z)-Delta-2(E)-enoyl-CoA isomerase (10:2(3Z,6Z)), encoded by G_301332.
- (2E,6Z)-decadienoyl-CoA + H2O → 3-hydroxy-(6Z)-decenoyl-CoA in the mitochondrion. Enoyl-CoA hydratase (10:2(2E,6Z)), encoded by G_307969 or G_309435.
- 3-hydroxy-(6Z)-decenoyl-CoA + NAD+ → 3-oxo-(6Z)-decenoyl-CoA + NADH + H+ in the mitochondrion. 3-hydroxacyl-CoA dehydrogenase (10:1 3-hydroxy-(6Z)), encoded by (G_307969 or G_300949) or G_307814.
- 3-oxo-(6Z)-decenoyl-CoA + CoA → (4Z)-octenoyl-CoA + Acetyl-CoA in the mitochondrion. Beta-ketoacyl CoA thiolase (10:1 3-oxo-(6Z)), encoded by G_302239 or G_306012.
- (4Z)-octenoyl-CoA + FAD, oxidized → (2E,4Z)-octadienoyl-CoA + FADH2, reduced in the mitochondrion. Acyl-CoA dehydrogenase (8:1(4Z)), encoded by G_309784 or G_311550.
- (2E,4Z)-octadienoyl-CoA + NADPH + H+ → (3E)-octenoyl-CoA + NADP+ in the mitochondrion. 2,4-dienoyl-CoA reductase (NADPH) (8:2(2E,4Z)), encoded by G_303453.
- (3E)-octenoyl-CoA → (2E)-octenoyl-CoA in the mitochondrion. Delta-3(Z)-Delta-2(E)-enoyl-CoA isomerase (8:1(3E)), encoded by G_302589 or G_301332.
- Octanoyl-CoA (C8:0) + FAD, oxidized → (2E)-octenoyl-CoA + FADH2, reduced in the mitochondrion. Acyl-CoA dehydrogenase (8:0), encoded by G_309784 or G_311550.
- L-Carnitine + Octanoyl-CoA (C8:0) → L-octanoylcarnitine + CoA in the peroxisome. Carnitine acyltransferase (Octanoyl-CoA), encoded by G_304630.
- Eicosanoate (C20:0) + CoA + ATP → AMP + Eicosanoyl-CoA + Diphosphate in the peroxisome. Long chain acyl-CoA synthetase (20:0), encoded by G_302888.
- (5Z,8Z,11Z,14Z)-eicosatetraenoic acid + CoA + ATP → AMP + Diphosphate + (5Z,8Z,11Z,14Z)-eicosatetraenoyl-CoA in the peroxisome. Long chain acyl-CoA synthetase (20:4(5Z,8Z,11Z,14Z)), encoded by G_302888.
- (9Z,12Z)-hexadecadienoyl-CoA + FAD, oxidized → (2E,9Z,12Z)-hexadecatrienoyl-CoA + FADH2, reduced in the mitochondrion. Acyl-CoA dehydrogenase (16:2(9Z,12Z)), encoded by G_309784 or G_311550.
- H2O + (2E,9Z,12Z)-hexadecatrienoyl-CoA → 3-hydroxy-(9Z,12Z)-hexadecadienoyl-CoA in the mitochondrion. Enoyl-CoA hydratase (16:3(2E,9Z,12Z)), encoded by G_307969 or G_309435.
- 3-hydroxy-(9Z,12Z)-hexadecadienoyl-CoA + NAD+ → 3-oxo-(9Z,12Z)-hexadecadienoyl-CoA + NADH + H+ in the mitochondrion. 3-hydroxacyl-CoA dehydrogenase (16:2 3-hydroxy-(9Z,12Z)), encoded by (G_307969 or G_300949) or G_307814.
- 3-oxo-(9Z,12Z)-hexadecadienoyl-CoA + CoA → Acetyl-CoA + (7Z,10Z)-tetradecadienoyl-CoA in the mitochondrion. Beta-ketoacyl CoA thiolase (16:2 3-oxo-(9Z,12Z)), encoded by G_302239 or G_306012.
- FAD, oxidized + (7Z,10Z)-tetradecadienoyl-CoA → (2E,7Z,10Z)-tetradecatrienoyl-CoA + FADH2, reduced in the mitochondrion. Acyl-CoA dehydrogenase (14:2(7Z,10Z)), encoded by G_309784 or G_311550.
- Tetracosanoate (C24:0) + CoA + ATP → Tetracosanoyl-CoA + AMP + Diphosphate in the peroxisome. Long chain acyl-CoA synthetase (24:0), encoded by G_302888.
- Tetradecanoyl-CoA (C14:0) + FAD, oxidized → FADH2, reduced + (2E)-tetradecenoyl-CoA in the mitochondrion. Acyl-CoA dehydrogenase (14:0), encoded by G_309784 or G_311550.
- L-Carnitine + (5Z)-octenoyl-CoA → CoA + (5Z)-octenoyl-l-carnitine in the peroxisome. Carnitine acyltransferase (5Z-octenoyl-CoA), encoded by G_304630.
- CoA + ATP + (4Z,7Z,10Z,13Z,16Z,19Z)-docosahexaenoate → (4Z,7Z,10Z,13Z,16Z,19Z)-docosahexaenoyl-CoA + AMP + Diphosphate in the peroxisome. Long chain acyl-CoA synthetase (22:6(4Z,7Z,10Z,13Z,16Z,19Z)), encoded by G_302888.
- (9Z,12Z,15Z)-octadecatrienoyl-CoA + FAD, oxidized → (2E,9Z,12Z,15Z)-octadecatetraenoyl-CoA + FADH2, reduced in the mitochondrion. Acyl-CoA dehydrogenase (18:3(9Z,12Z,15Z)), encoded by G_309784 or G_311550.
- H2O + (2E,9Z,12Z,15Z)-octadecatetraenoyl-CoA → 3-hydroxy-(9Z,12Z,15Z)-octadecatrienoyl-CoA in the mitochondrion. Enoyl-CoA hydratase (18:4(2E,9Z,12Z,15Z)), encoded by G_307969 or G_309435.
- 3-hydroxy-(9Z,12Z,15Z)-octadecatrienoyl-CoA + NAD+ → NADH + 3-oxo-(9Z,12Z,15Z)-octadecatrienoyl-CoA + H+ in the mitochondrion. 3-hydroxacyl-CoA dehydrogenase (18:3 3-hydroxy-(9Z,12Z,15Z)), encoded by (G_307969 or G_300949) or G_307814.
- CoA + 3-oxo-(9Z,12Z,15Z)-octadecatrienoyl-CoA → (7Z,10Z,13Z)-hexadecatrienoyl-CoA + Acetyl-CoA in the mitochondrion. Beta-ketoacyl CoA thiolase (18:3 3-oxo-(9Z,12Z,15Z)), encoded by G_302239 or G_306012.
- (7Z,10Z,13Z)-hexadecatrienoyl-CoA + FAD, oxidized → (2E,7Z,10Z,13Z)-hexadecatetraenoyl-CoA + FADH2, reduced in the mitochondrion. Acyl-CoA dehydrogenase (16:3(7Z,10Z,13Z)), encoded by G_309784 or G_311550.
- (2E,7Z,10Z,13Z)-hexadecatetraenoyl-CoA + H2O → 3-hydroxy-(7Z,10Z,13Z)-hexadecatrienoyl-CoA in the mitochondrion. Enoyl-CoA hydratase (16:4(2E,7Z,10Z,13Z)), encoded by G_307969 or G_309435.
- 3-hydroxy-(7Z,10Z,13Z)-hexadecatrienoyl-CoA + NAD+ → 3-oxo-(7Z,10Z,13Z)-hexadecatrienoyl-CoA + NADH + H+ in the mitochondrion. 3-hydroxacyl-CoA dehydrogenase (16:3 3-hydroxy-(7Z,10Z,13Z)), encoded by (G_307969 or G_300949) or G_307814.
- 3-oxo-(7Z,10Z,13Z)-hexadecatrienoyl-CoA + CoA → (5Z,8Z,11Z)-tetradecatrienoyl-CoA + Acetyl-CoA in the mitochondrion. Beta-ketoacyl CoA thiolase (16:3 3-oxo-(7Z,10Z,13Z)), encoded by G_302239 or G_306012.
- (5Z,8Z,11Z)-tetradecatrienoyl-CoA + FAD, oxidized → (2E,5Z,8Z,11Z)-tetradecatetraenoyl-CoA + FADH2, reduced in the mitochondrion. Acyl-CoA dehydrogenase (14:3(5Z,8Z,11Z)), encoded by G_309784 or G_311550.
- (2E,5Z,8Z,11Z)-tetradecatetraenoyl-CoA + H2O → 3-hydroxy-(5Z,8Z,11Z)-tetradecatrienoyl-CoA in the mitochondrion. Enoyl-CoA hydratase (14:4(2E,5Z,8Z,11Z)), encoded by G_307969 or G_309435.
- 3-hydroxy-(5Z,8Z,11Z)-tetradecatrienoyl-CoA + NAD+ → NADH + 3-oxo-(5Z,8Z,11Z)-tetradecatrienoyl-CoA + H+ in the mitochondrion. 3-hydroxacyl-CoA dehydrogenase (14:3 3-hydroxy-(5Z,8Z,11Z)), encoded by (G_307969 or G_300949) or G_307814.
- CoA + 3-oxo-(5Z,8Z,11Z)-tetradecatrienoyl-CoA → (3Z,6Z,9Z)-dodecatrienoyl-CoA + Acetyl-CoA in the mitochondrion. Beta-ketoacyl CoA thiolase (14:3 3-oxo-(5Z,8Z,11Z)), encoded by G_302239 or G_306012.
- (3Z,6Z,9Z)-dodecatrienoyl-CoA → (2E,6Z,9Z)-dodecatrienoyl-CoA in the mitochondrion. Delta-3(Z)-Delta-2(E)-enoyl-CoA isomerase (12:3(3Z,6Z,9Z)), encoded by G_301332.
- H2O + (2E,6Z,9Z)-dodecatrienoyl-CoA → 3-hydroxy-(6Z,9Z)-dodecadienoyl-CoA in the mitochondrion. Enoyl-CoA hydratase (12:3(2E,6Z,9Z)), encoded by G_307969 or G_309435.
- 3-hydroxy-(6Z,9Z)-dodecadienoyl-CoA + NAD+ → 3-oxo-(6Z,9Z)-dodecadienoyl-CoA + NADH + H+ in the mitochondrion. 3-hydroxacyl-CoA dehydrogenase (12:2 3-hydroxy-(6Z,9Z)), encoded by (G_307969 or G_300949) or G_307814.
- 3-oxo-(6Z,9Z)-dodecadienoyl-CoA + CoA → (4Z,7Z)-decadienoyl-CoA + Acetyl-CoA in the mitochondrion. Beta-ketoacyl CoA thiolase (12:2 3-oxo-(6Z,9Z)), encoded by G_302239 or G_306012.
- (4Z,7Z)-decadienoyl-CoA + FAD, oxidized → (2E,4Z,7Z)-decatrienoyl-CoA + FADH2, reduced in the mitochondrion. Acyl-CoA dehydrogenase (10:2(4Z,7Z)), encoded by G_309784 or G_311550.
- NADPH + (2E,4Z,7Z)-decatrienoyl-CoA + H+ → (3E,7Z)-decadienoyl-CoA + NADP+ in the mitochondrion. 2,4-dienoyl-CoA reductase (NADPH) (10:3(2E,4Z,7Z)), encoded by G_303453.
- (3E,7Z)-decadienoyl-CoA → (2E,7Z)-decadienoyl-CoA in the mitochondrion. Delta-3(Z)-Delta-2(E)-enoyl-CoA isomerase (10:2(3E,7Z)), encoded by G_302589 or G_301332.
- H2O + (2E,7Z)-decadienoyl-CoA → 3-hydroxy-(7Z)-decenoyl-CoA in the mitochondrion. Enoyl-CoA hydratase (10:2(2E,7Z)), encoded by G_307969 or G_309435.
- 3-hydroxy-(7Z)-decenoyl-CoA + NAD+ → NADH + 3-oxo-(7Z)-decenoyl-CoA + H+ in the mitochondrion. 3-hydroxacyl-CoA dehydrogenase (10:1 3-hydroxy-(7Z)), encoded by (G_307969 or G_300949) or G_307814.
- 3-oxo-(7Z)-decenoyl-CoA + CoA → (5Z)-octenoyl-CoA + Acetyl-CoA in the mitochondrion. Beta-ketoacyl CoA thiolase (10:1 3-oxo-(7Z)), encoded by G_302239 or G_306012.
- (5Z)-octenoyl-CoA + FAD, oxidized → (2E,5Z)-octadienoyl-CoA + FADH2, reduced in the mitochondrion. Acyl-CoA dehydrogenase (8:1(5Z)), encoded by G_309784 or G_311550.
- (2E,5Z)-octadienoyl-CoA + H2O → 3-hydroxy-(5Z)-octenoyl-CoA in the mitochondrion. Enoyl-CoA hydratase (8:2(2E,5Z)), encoded by G_307969 or G_309435.
- 3-hydroxy-(5Z)-octenoyl-CoA + NAD+ → NADH + 3-oxo-(5Z)-octenoyl-CoA + H+ in the mitochondrion. 3-hydroxacyl-CoA dehydrogenase (8:1 3-hydroxy-(5Z)), encoded by (G_307969 or G_300949) or G_307814.
- CoA + 3-oxo-(5Z)-octenoyl-CoA → Acetyl-CoA + (3Z)-hexenoyl-CoA in the mitochondrion. Beta-ketoacyl CoA thiolase (8:1 3-oxo-(5Z)), encoded by G_302239 or G_306012.
- (3Z)-hexenoyl-CoA → (2E)-hexenoyl-CoA in the mitochondrion. Delta-3(Z)-Delta-2(E)-enoyl-CoA isomerase (6:1(3Z)), encoded by G_301332.
- (6Z,9Z,12Z)-octadecatrienoyl-CoA + FAD, oxidized → (2E,6Z,9Z,12Z)-octadecatetraenoyl-CoA + FADH2, reduced in the mitochondrion. Acyl-CoA dehydrogenase (18:3(6Z,9Z,12Z)), encoded by G_309784 or G_311550.
- (2E,6Z,9Z,12Z)-octadecatetraenoyl-CoA + H2O → 3-hydroxy-(6Z,9Z,12Z)-octadecatrienoyl-CoA in the mitochondrion. Enoyl-CoA hydratase (18:4(2E,6Z,9Z,12Z)), encoded by G_307969 or G_309435.
- 3-hydroxy-(6Z,9Z,12Z)-octadecatrienoyl-CoA + NAD+ → NADH + 3-oxo-(6Z,9Z,12Z)-octadecatrienoyl-CoA + H+ in the mitochondrion. 3-hydroxacyl-CoA dehydrogenase (18:3 3-hydroxy-(6Z,9Z,12Z)), encoded by (G_307969 or G_300949) or G_307814.
- CoA + 3-oxo-(6Z,9Z,12Z)-octadecatrienoyl-CoA → (4Z,7Z,10Z)-hexadecatrienoyl-CoA + Acetyl-CoA in the mitochondrion. Beta-ketoacyl CoA thiolase (18:3 3-oxo-(6Z,9Z,12Z)), encoded by G_302239 or G_306012.
- (4Z,7Z,10Z)-hexadecatrienoyl-CoA + FAD, oxidized → (2E,4Z,7Z,10Z)-hexadecatetraenoyl-CoA + FADH2, reduced in the mitochondrion. Acyl-CoA dehydrogenase (16:3(4Z,7Z,10Z)), encoded by G_309784 or G_311550.
- (2E,4Z,7Z,10Z)-hexadecatetraenoyl-CoA + NADPH + H+ → (3E,7Z,10Z)-hexadecatrienoyl-CoA + NADP+ in the mitochondrion. 2,4-dienoyl-CoA reductase (NADPH) (16:4(2E,4Z,7Z,10Z)), encoded by G_303453.
- (3E,7Z,10Z)-hexadecatrienoyl-CoA → (2E,7Z,10Z)-hexadecatrienoyl-CoA in the mitochondrion. Delta-3(Z)-Delta-2(E)-enoyl-CoA isomerase (16:3(3E,7Z,10Z)), encoded by G_302589 or G_301332.

Subsystem: Fatty acid degradation, peroxisome